# lymphotoxin-α
Type: peptide

Targets:
- herpes virus entry mediator [TNFRSF14] (non-selective; human)
- toxicity and JNK inducer [TNFRSF19] (human)
- tumor necrosis factor receptor 1 [TNFRSF1A] (non-selective; human)
- tumor necrosis factor receptor 2 [TNFRSF1B] (non-selective; human)